Organism: Saccharomyces cerevisiae S288C

Components:
- NOC4 (Nucleolar complex protein 4, UniProt Q06512)
- NOP14 (Nucleolar complex protein 14, UniProt Q99207)

Evidence: physical interaction evidence used in manual assertion (ECO:0000353); intact:EBI-1165775

Complex: NOP14-NOC4 complex
Complex Portal accession: CPX-1735
Also called: Noc4-Nop14p complex

required for biogenesis of the small ribosomal subunit formation and subsequent export to the cytoplasm.The nucleolar localization of Nop14 is dependent on Noc4.

Gene Ontology: Noc4p-Nop14p complex (GO:0030692); ribosomal small subunit assembly (GO:0000028); nucleus (GO:0005634)